CCDC15: innate immunity interactions
Curated in InnateDB. Organism: Homo sapiens.

APP physically associates with CCDC15 (physical association). protein array, PMID 21832049